Glycan: (GlcNAc)2 (LFucNAm)1 (gro-L3,9dgalNon-2-ulop5N7NAc)1
KEGG glycan G09086

## Properties
- Mass: 869.9
- Composition: (GlcNAc)2 (LFucNAm)1 (gro-L3,9dgalNon-2-ulop5N7NAc)1

## Cross-references
- CCSD
- GlyTouCan: G71178HV
- JCGGDB: JCGG-STR014475
